Reaction: Bis(4'-chlorophenyl)acetate <=> 4,4'-Dichlorobenzophenone
KEGG reaction R05479

Equation:
Bis(4'-chlorophenyl)acetate <=> 4,4'-Dichlorobenzophenone

Compounds:
* Bis(4'-chlorophenyl)acetate (C06640, C14H10Cl2O2)
* 4,4'-Dichlorobenzophenone (C06643, C13H8Cl2O)

Substrate-product pairs:
* Bis(4'-chlorophenyl)acetate / 4,4'-Dichlorobenzophenone (RC02007)
